An enzyme

## Reaction
(3S)-2,3-epoxy-2,3-dihydrosqualene = germanicol

## Reactions in KEGG
(S)-2,3-Epoxysqualene <=> Germanicol (R09710)

## Substrates
(3S)-2,3-epoxy-2,3-dihydrosqualene

## Products
germanicol

## Pathways
Sesquiterpenoid and triterpenoid biosynthesis (map00909)

This enzyme is germanicol synthase.
EC 5.4.99.34
Class: Isomerases > Intramolecular transferases > Transferring other groups
Systematic name: (3S)-2,3-epoxy-2,3-dihydrosqualenee mutase (cyclizing, germanicol-forming)
Also called: RsM1; (S)-2,3-epoxysqualene mutase (cyclizing, germanicol-forming)

## Comment
The enzyme produces germanicol, beta-amyrin and lupeol in the ratio 63:33:4.

## Orthologs
germanicol synthase (M1, K15818)

## History
EC 5.4.99.34 created 2011

## References
Basyuni M et al. Triterpene synthases from the Okinawan mangrove tribe, Rhizophoraceae. FEBS J 274:5028-42 (2007) PMID:17803686
